Organism: Hyphomonas neptunium ATCC 15444
Source: RegPrecise 3
Regulator type: Transcription factor
Regulation mode: repressor
Size: 5 genes in 2 operons
Method: comparative genomics reconstruction; positions are relative to the first gene's start codon

Regulated operons:
- nadA-HNE_0691-nadB-nadC. Site: TTATACTCAAATCGAGCATAA at -182 (score 6.4). Genes: nadA (HNE_0692): Quinolinate synthetase (EC 4.1.99.-); HNE_0691: hypothetical protein; nadB (HNE_0690): L-aspartate oxidase (EC 1.4.3.16); nadC (HNE_0689): Quinolinate phosphoribosyltransferase [decarboxylating] (EC 2.4.2.19).
- nadE. Site: AAATGCTCATCATGAGCAATA at -2 (score 5.1). Genes: nadE (HNE_2577): NAD synthetase (EC 6.3.1.5).

Regulon: NadQ regulon
Biological process: NAD biosynthesis
Regulator family: NadQ
Regulator locus tag: HNE_0854
Regulog: NadQ - Rhodobacterales
